Pathway: peptidoglycan biosynthesis
Organism: Lactococcus lactis subsp. cremoris (strain SK11)

Class: Cell wall biogenesis

Member: D-alanine--D-alanine ligase, gene ddl (LACR_0387), UniProt Q031X8, EC 6.3.2.4
  2 D-alanine + ATP = D-alanyl-D-alanine + ADP + phosphate + H(+) [RHEA:11224]
  Cofactors: Mg(2+), Mn(2+)
  Location: Cytoplasm
  Evidence for the pathway: by sequence model
Member: Phospho-N-acetylmuramoyl-pentapeptide-transferase, gene mraY (LACR_0938), UniProt Q02ZY6, EC 2.7.8.13
  UDP-N-acetyl-alpha-D-muramoyl-L-alanyl-gamma-D-glutamyl-L-lysyl-D-alanyl-D-alanine + di-trans,octa-cis-undecaprenyl phosphate = Mur2Ac(oyl-L-Ala-gamma-D-Glu-L-Lys-D-Ala-D-Ala)-di-trans,octa-cis-undecaprenyl diphosphate + UMP [RHEA:21920]
  Cofactors: Mg(2+)
  Location: Cell membrane; Multi-pass membrane protein
  Function: Catalyzes the initial step of the lipid cycle reactions in the biosynthesis of the cell wall peptidoglycan: transfers peptidoglycan precursor phospho-MurNAc-pentapeptide from UDP-MurNAc-pentapeptide onto the lipid carrier undecaprenyl phosphate, yielding undecaprenyl-pyrophosphoryl-MurNAc-pentapeptide, known as lipid I.
  Evidence for the pathway: by sequence model
Member: UDP-N-acetylenolpyruvoylglucosamine reductase, gene murB (LACR_1283), UniProt Q02Z11, EC 1.3.1.98
  UDP-N-acetyl-alpha-D-muramate + NADP(+) = UDP-N-acetyl-3-O-(1-carboxyvinyl)-alpha-D-glucosamine + NADPH + H(+) [RHEA:12248]
  Cofactors: FAD
  Location: Cytoplasm
  Evidence for the pathway: by sequence model
Member: UDP-N-acetylmuramate--L-alanine ligase, gene murC (LACR_2326), UniProt Q02W92, EC 6.3.2.8
  UDP-N-acetyl-alpha-D-muramate + L-alanine + ATP = UDP-N-acetyl-alpha-D-muramoyl-L-alanine + ADP + phosphate + H(+) [RHEA:23372]
  Location: Cytoplasm
  Evidence for the pathway: by sequence model
Member: UDP-N-acetylmuramoylalanine--D-glutamate ligase, gene murD (LACR_1697), UniProt Q02XX9, EC 6.3.2.9
  UDP-N-acetyl-alpha-D-muramoyl-L-alanine + D-glutamate + ATP = UDP-N-acetyl-alpha-D-muramoyl-L-alanyl-D-glutamate + ADP + phosphate + H(+) [RHEA:16429]
  Location: Cytoplasm
  Function: Cell wall formation. Catalyzes the addition of glutamate to the nucleotide precursor UDP-N-acetylmuramoyl-L-alanine (UMA).
  Evidence for the pathway: by sequence model
Member: UDP-N-acetylmuramyl-tripeptide synthetase, gene murE (LACR_1987), UniProt Q02X53, EC 6.3.2.-
  Location: Cytoplasm
  Function: Catalyzes the addition of an amino acid to the nucleotide precursor UDP-N-acetylmuramoyl-L-alanyl-D-glutamate (UMAG) in the biosynthesis of bacterial cell-wall peptidoglycan.
  Evidence for the pathway: by sequence model
Member: UDP-N-acetylglucosamine--N-acetylmuramyl-(pentapeptide) pyrophosphoryl-undecaprenol N-acetylglucosamine transferase, gene murG (LACR_1696), UniProt Q02XY0, EC 2.4.1.227
  Mur2Ac(oyl-L-Ala-gamma-D-Glu-L-Lys-D-Ala-D-Ala)-di-trans,octa-cis-undecaprenyl diphosphate + UDP-N-acetyl-alpha-D-glucosamine = beta-D-GlcNAc-(1->4)-Mur2Ac(oyl-L-Ala-gamma-D-Glu-L-Lys-D-Ala-D-Ala)-di-trans,octa-cis-undecaprenyl diphosphate + UDP + H(+) [RHEA:23192]
  Location: Cell membrane; Peripheral membrane protein; Cytoplasmic side
  Evidence for the pathway: by sequence model
Member: Glutamate racemase, gene murI (LACR_1403), UniProt Q02YQ3, EC 5.1.1.3
  L-glutamate = D-glutamate [RHEA:12813]
  Evidence for the pathway: by sequence model
